Valienone 7-phosphate <=> 1-epi-Valienol 7-phosphate
KEGG reaction R11235

[Equation]
Valienone 7-phosphate <=> 1-epi-Valienol 7-phosphate

[Compounds]
- Valienone 7-phosphate (C17697, C7H11O8P)
- 1-epi-Valienol 7-phosphate (C21205, C7H13O8P)

[Substrate-product pairs]
- Valienone 7-phosphate / 1-epi-Valienol 7-phosphate (RC00206)

[Pathways]
- Acarbose and validamycin biosynthesis (map00525)
- Biosynthesis of secondary metabolites (map01110)

[Comment]
- unclear reaction
